Causal activity model. Organism: Mus musculus.

1. activity of Ext1 [PMID 29415886]
   is causally upstream of or within regulation of tumor necrosis factor-mediated signaling pathway [PMID 29415886]
2. activity of Ext1 [PMID 29415886]
   is causally upstream of or within bone resorption [PMID 29415886]
3. activity of Ext1 [PMID 29415886]
   is causally upstream of or within ossification involved in bone maturation [PMID 29415886]
4. activity of Ext1 [PMID 29415886]
   is causally upstream of or within step 5 (heparan sulfate proteoglycan biosynthetic process) [PMID 29415886]
5. heparan sulfate proteoglycan biosynthetic process
   occurs in: osteoblast [PMID 29415886]

Gene products: Ext1

Model: Ext1 mouse PMID:29415886